Olfr1204 (MGI:MGI:3031038)
Organism: Mus musculus
Type: Gene Ontology causal activity model

Annotated activities:
- Or4c106 acts causally upstream of or within sensory perception of smell [sequence alignment: PMID 14611657]
- Or4c106 acts causally upstream of or within G protein-coupled receptor signaling pathway [sequence alignment: PMID 14611657]
- Or4c106 has olfactory receptor activity [sequence alignment: PMID 14611657]
Other statements:
- Or4c106 (located in membrane) [sequence alignment: PMID 14611657]